MNXR119895: very-long-chain 3-oxoacyl-CoA synthase

Reaction: malonyl-CoA (MNXM1106093) + densipoloyl-CoA (MNXM148210) + H(+) (MNXM1) = CO2 (MNXM13) + 3-oxoauricoloyl-CoA (MNXM147798) + CoA (MNXM727276)
Mass and charge balanced.
Compounds:
- malonyl-CoA (MNXM1106093; chebi:57384), C24H33N7O19P3S, charge -5, SMILES CC(C)(COP(=O)([O-])OP(=O)([O-])OC[C@H]1O[C@@H](N2C=NC3=C2N=CN=C3N)[C@H](O)[C@@H]1OP(=O)([O-])[O-])[C@@H](O)C(=O)NCCC(=O)NCCSC(=O)CC(=O)[O-]
- densipoloyl-CoA (MNXM148210; metacycM:CPD-15365), C39H62N7O18P3S, charge -4, SMILES CC/C=C\CC[C@@H](O)C/C=C\CCCCCCCC(=O)SCCNC(=O)CCNC(=O)[C@H](O)C(C)(C)COP(=O)([O-])OP(=O)([O-])OC[C@H]1O[C@@H](N2C=NC3=C2N=CN=C3N)[C@H](O)[C@@H]1OP(=O)([O-])[O-]
- H(+) (MNXM1; mnx:PROTON), H, charge 1, SMILES [H+]
- CO2 (MNXM13; chebi:16526), CO2, charge 0, SMILES O=C=O
- 3-oxoauricoloyl-CoA (MNXM147798; metacycM:CPD-17401), C41H64N7O19P3S, charge -4, SMILES CC/C=C\CC[C@@H](O)C/C=C\CCCCCCCC(=O)CC(=O)SCCNC(=O)CCNC(=O)[C@H](O)C(C)(C)COP(=O)([O-])OP(=O)([O-])OC[C@H]1O[C@@H](N2C=NC3=C2N=CN=C3N)[C@H](O)[C@@H]1OP(=O)([O-])[O-]
- CoA (MNXM727276; chebi:57287), C21H32N7O16P3S, charge -4, SMILES CC(C)(COP(=O)([O-])OP(=O)([O-])OC[C@H]1O[C@@H](N2C=NC3=C2N=CN=C3N)[C@H](O)[C@@H]1OP(=O)([O-])[O-])[C@@H](O)C(=O)NCCC(=O)NCCS
EC numbers: 2.3.1.199 (very-long-chain 3-oxoacyl-CoA synthase)

The same reaction in each source database:
- MetaCyc RXN-16153: malonyl-CoA + densipoloyl-CoA + H+ => 3-oxoauricoloyl-CoA + coenzyme A + CO2
- ModelSEED rxn45422: H+ + Malonyl-CoA + densipoloyl-CoA = CoA + CO2 + 3-oxo-(11Z,17Z)-14R-hydroxy-icosa-11,17-dienoyl-CoA
